MNXR205813: reaction in the MetaNetX namespace

Reaction: UDP (MNXM1102128) + Ibuprofen acyl glucuronide (MNXM744753) = UDP-alpha-D-glucuronate (MNXM1104890) + ibuprofen (MNXM724821)
Mass and charge balanced.
Compounds:
- UDP (MNXM1102128; chebi:58223), C9H11N2O12P2, charge -3, SMILES O=C1C=CN([C@@H]2O[C@H](COP(=O)([O-])OP(=O)([O-])[O-])[C@@H](O)[C@H]2O)C(=O)N1
- Ibuprofen acyl glucuronide (MNXM744753; biggM:ibupgluc), C19H26O8, charge 0, SMILES CC(C)CC1=CC=C(C(C)C(=O)OC2OC(C(=O)O)C(O)C(O)C2O)C=C1
- UDP-alpha-D-glucuronate (MNXM1104890; chebi:58052), C15H19N2O18P2, charge -3, SMILES O=C1C=CN([C@@H]2O[C@H](COP(=O)([O-])OP(=O)([O-])O[C@H]3O[C@H](C(=O)[O-])[C@@H](O)[C@H](O)[C@H]3O)[C@@H](O)[C@H]2O)C(=O)N1
- ibuprofen (MNXM724821; chebi:5855), C13H18O2, charge 0, SMILES CC(C)CC1=CC=C(C(C)C(=O)O)C=C1

The same reaction in each source database:
- VMH IBUPGT_HEP: UDP-D-glucuronate + ibuprofen-S => UDP + ibuprofen acyl glucuronide
